DTTP biosynthesis in Clostridium acetobutylicum (strain ATCC 824 / DSM 792 / JCM 1419 / IAM 19013 / LMG 5710 / NBRC 13948 / NRRL B-527 / VKM B-1787 / 2291 / W)

Class: Pyrimidine metabolism

Member: Thymidylate synthase, gene thyA (CA_C3003), UniProt Q97EV3, EC 2.1.1.45
  dUMP + (6R)-5,10-methylene-5,6,7,8-tetrahydrofolate = 7,8-dihydrofolate + dTMP [RHEA:12104]
  Location: Cytoplasm
  Function: Catalyzes the reductive methylation of 2'-deoxyuridine-5'-monophosphate (dUMP) to 2'-deoxythymidine-5'-monophosphate (dTMP) while utilizing 5,10-methylenetetrahydrofolate (mTHF) as the methyl donor and reductant in the reaction, yielding dihydrofolate (DHF) as a by-product. This enzymatic reaction provides an intracellular de novo source of dTMP, an essential precursor for DNA biosynthesis.
  Evidence for the pathway: by sequence model
